MNXR183477: reaction in the MetaNetX namespace

Reaction: 5'-deoxyadenosine + L-methionine + 2-Thio-N6-L-threonylcarbamoyladenine in tRNA = S-adenosyl-L-methionine + Sulfur donor + N6-L-Threonylcarbamoyladenine in tRNA
Not balanced or not checked.
Compounds:
- 5'-deoxyadenosine (MNXM1103313; chebi:17319), C10H13N5O3, charge 0, SMILES C[C@H]1O[C@@H](N2C=NC3=C2N=CN=C3N)[C@H](O)[C@@H]1O
- L-methionine (MNXM738804; chebi:57844), C5H11NO2S, charge 0, SMILES CSCC[C@H]([NH3+])C(=O)[O-]
- 2-Thio-N6-L-threonylcarbamoyladenine in tRNA (MNXM744134; seedM:cpd31323)
- S-adenosyl-L-methionine (MNXM1363767; chebi:59789), C15H23N6O5S, charge 1, SMILES C[S+](CC[C@H]([NH3+])C(=O)[O-])C[C@H]1O[C@@H](N2C=NC3=C2N=CN=C3N)[C@H](O)[C@@H]1O
- Sulfur donor (MNXM4111; chebi:80867)
- N6-L-Threonylcarbamoyladenine in tRNA (MNXM744131; seedM:cpd31320)

The same reaction in each source database:
- ModelSEED rxn40396: S-Adenosyl-L-methionine + S-donor + N6-L-Threonylcarbamoyladenine in tRNA = L-Methionine + 5'-Deoxyadenosine + 2-Thio-N6-L-threonylcarbamoyladenine in tRNA
